p62-Nrf2 activation in liver cancer
Autophagy in liver diseases: A review. Hui Qian, et al. Mol Aspects Med. ;82:100973-100973. PMC9585624, F5

(1) Schematic illustration of p62 domain structure. Phox/Bemp1 (PB1) domain is involved in the binding of p62 to atypical PKC (aPKC) or ERK1. The ZZ zinc finger region and the TRAF6-binding domain, TBS, interact with RIP1 and TRAF6, respectively, to activate the p62-mediated nuclear factor-κB (NF-κB) pathway. LIR domain of p62 binds to LC3 protein to trigger the selective-autophagy pathway. KIR domain next to LIR binds to Keap1 and transports Keap1 into the autophagosome for degradation, which leads to the activation of the non-canonical Keap1-Nrf2 pathway. The ubiquitin-associated (UBA) domain on the C terminus binds to ubiquitinated proteins. Both the PB1 and UBA domains play an important role in p62-mediated aggregate formation. (2) Crosstalk between Nrf2 and p62 phase separation in selective autophagy. p62 regulates the Keap1-Nrf2 pathway through the KIR domain. In canonical Keap1-Nrf2 pathway, Keap1 mediates Nrf2 ubiquitination and leads to Nrf2 degradation via the proteasome. In non-canonical Keap1-Nrf2 pathway, p62 competitively binds to Keap1 leading to the stabilization of Nrf2 that can then translocate into the nucleus and activate the expression of antioxidant response-related detoxification enzymes, which protects against drug-induced hepatotoxicity and cancer cell survival. p62 is a multivalent protein and multivalent interactions between p62 and poly-ubiquitin or ubiquitinated misfolded proteins promotes p62 droplet formation, which can also recruit Keap1. The liquid-like properties of the p62 condensates are also thought to be crucial in the initiation of autophagosome formation for aggrephagy.
